Reaction: CO2 (MNXM13) + acetate (MNXM26) + a ubiquinol (MNXM732273) = pyruvate (MNXM23) + a ubiquinone (MNXM731778) + H2O (WATER)
Not balanced or not checked.
Compounds:
- CO2 (MNXM13; chebi:16526), CO2, charge 0, SMILES O=C=O
- acetate (MNXM26; chebi:30089), C2H3O2, charge -1, SMILES CC(=O)[O-]
- a ubiquinol (MNXM732273; metacycM:Ubiquinols), C14H19O4*, charge 0, SMILES [*]C/C(C)=C/CC1=C(C)C(O)=C(OC)C(OC)=C1O
- pyruvate (MNXM23; chebi:15361), C3H3O3, charge -1, SMILES CC(=O)C(=O)[O-]
- a ubiquinone (MNXM731778; metacycM:Ubiquinones), C14H17O4*, charge 0, SMILES [*]C/C(C)=C/CC1=C(C)C(=O)C(OC)=C(OC)C1=O
- H2O (WATER; mnx:WATER), H2O, charge 0, SMILES [H]O[H]

The same reaction in each source database:
- MetaCyc: pyruvate + H2O + a ubiquinone => CO2 + a ubiquinol + acetate
- ModelSEED: H2O + Pyruvate + Ubiquinones = CO2 + Acetate + Ubiquinols

Names: pyruvic (cytochrome b1) dehydrogenase; RXN-11496.c; pyruvate dehydrogenase; pyruvate dehydrogenase (cytochrome) (incorrect); pyruvate dehydrogenase (quinone); pyruvate oxidase (ambiguous); pyruvate:ubiquinone oxidoreductase; pyruvate:ubiquinone-8-oxidoreductase; pyruvic dehydrogenase; RXN-11496.p
EC numbers: 1.2.5.1 (pyruvate dehydrogenase (quinone))
Source identifiers: MetaCyc RXN-11496, ModelSEED rxn21874, ModelSEED rxn21881
MetaNetX MNXR116976
